Ortholog: nickel/cobalt transporter (NiCoT) family protein
KEGG ortholog K07241
Symbol: hoxN, nixA

Functional classification:
  KEGG Orthology (KO) > Brite Hierarchies > Protein families: signaling and cellular processes > Transporters
  Transporters > Other transporters > Electrochemical potential-driven transporters

Genes in model organisms:
  Schizosaccharomyces pombe (fission yeast): nic1
  Mycobacterium tuberculosis H37Rv: nicT

Cross-references:
  COG: COG3376
  TC: 2.A.52

References:
  Eitinger T et al. Nic1p, a relative of bacterial transition metal permeases in Schizosaccharomyces pombe, provides nickel ion for urease biosynthesis. J Biol Chem 275:18029-33 (2000) PMID:10748059
  Hebbeln P and Eitinger T. Heterologous production and characterization of bacterial nickel/cobalt permeases. FEMS Microbiol Lett 230:129-35 (2004) PMID:14734175
